MNXR202825: reaction in the MetaNetX namespace

Reaction: N-(acetyl)-sphing-4-enine + a 1,2-diacyl-sn-glycero-3-phospho-(1'-sn-glycerol) = 1-O-acyl-N-(acetyl)-sphing-4-enine + 1-acyl-sn-glycero-3-phospho-(1'-sn-glycerol)
Not balanced or not checked.
Compounds:
- N-(acetyl)-sphing-4-enine (MNXM1107513; chebi:46979), C20H39NO3, charge 0, SMILES CCCCCCCCCCCCC/C=C/[C@@H](O)[C@H](CO)NC(C)=O
- a 1,2-diacyl-sn-glycero-3-phospho-(1'-sn-glycerol) (MNXM1364377; chebi:64716), C8H12O10P*2, charge -1, SMILES [*]C(=O)OC[C@H](COP(=O)([O-])OC[C@@H](O)CO)OC([*])=O
- 1-O-acyl-N-(acetyl)-sphing-4-enine (MNXM150100; chebi:84483), C21H38NO4*, charge 0, SMILES [*]C(=O)OC[C@H](NC(C)=O)[C@H](O)/C=C/CCCCCCCCCCCCC
- 1-acyl-sn-glycero-3-phospho-(1'-sn-glycerol) (MNXM97181; chebi:64840), C7H13O9P*, charge -1, SMILES [*]C(=O)OC[C@@H](O)COP(=O)([O-])OC[C@@H](O)CO

The same reaction in each source database:
- Rhea 78363: a 1,2-diacyl-sn-glycero-3-phospho-(1'-sn-glycerol) + N-(acetyl)-sphing-4-enine = 1-O-acyl-N-(acetyl)-sphing-4-enine + 1-acyl-sn-glycero-3-phospho-(1'-sn-glycerol)
